MNXR108602: R04026

Reaction: N-formimidoylglycine (MNXM1940) = imidazol-4-one (MNXM2481) + H2O (WATER)
Mass and charge balanced.
Compounds:
- N-formimidoylglycine (MNXM1940; chebi:58479), C3H6N2O2, charge 0, SMILES [NH2+]=CNCC(=O)[O-]
- imidazol-4-one (MNXM2481; chebi:28470), C3H4N2O, charge 0, SMILES O=C1CN=CN1
- H2O (WATER; mnx:WATER), H2O, charge 0, SMILES [H]O[H]
EC numbers: 3.5.2; 3.5.2.-

The same reaction in each source database:
- KEGG R04026: N-Formiminoglycine <=> Imidazolone + H2O
- MetaCyc R63-RXN: 3,5-dihydro-4H-imidazol-4-one + H2O => N-formimino-glycine
- Rhea 24935: imidazol-4-one + H2O = N-formimidoylglycine
- ModelSEED rxn02827 (R04026): Formiminoglycine = H2O + Imidazolone
